Venous malformations
KEGG disease H00531
Category: Congenital malformation

Venous malformations are vascular anomalies that present with congenital blue-colored birthmarks resulted from dilated veins. Venous malformations are low-flow vascular malformations. Majority of them occur in the head and neck region. Birthmarks in cutaneomucosal venous malformation appear mainly on skin and mucosa, whereas plaques in glomuvenous malformation are located on the extremities, usually nodular and associated with abnormal smooth muscle-like 'glomus cells'. Most cases are unifocal, with extensive venous malformations accounting for only one percent of cases and more commonly manifesting as rare, inherited forms. Venous malformations will grow with age, infiltrating normal structures. They can give rise to functional disabilities, including obstruction to airway and swallowing difficulties. Also, they can cause visual or auditory disturbance and delayed speech development. In addition, bleeding, pain, infection, skeletal deformity, and cosmetic disfigurement may occur. Active treatment of venous malformations is indicated especially in head and neck region. Surgery can cause damage to normal surrounding structures, resulting in significant disfigurement and loss of function. Complete excision is often impossible for infiltrative lesions. Sclerotherapy has gained popularity recently and become the first-line treatment for venous malformations in head and neck region.

Genes
  (sporadic, cutaneomucosal) TIE2 (TEK receptor tyrosine kinase)
  (glomuvenous) GLMN (glomulin, FKBP associated protein)

Subgroups
  Sporadic venous malformation
  Cutaneomucosal venous malformation
  Glomuvenous malformation

Classification
  Human diseases in ICD-11 classification > 20 Developmental anomalies > Structural developmental anomalies primarily affecting one body system > Structural developmental anomalies of the circulatory system > LA90  Structural developmental anomalies of the peripheral vascular system

Cross-references
  ICD-11: LA90.2
  MeSH: C563977 C536827
  OMIM: 600195 138000

References
  Amato MV et al. Sporadic Multifocal Venous Malformations of the Head and Neck. Case Rep Otolaryngol 2015:508149 (2015) doi:10.1155/2015/508149
  Leung M et al. Management of the low-flow head and neck vascular malformations in children: the sclerotherapy protocol. Eur J Pediatr Surg 24:97-101 (2014) doi:10.1055/s-0033-1354585
  Brouillard P and Vikkula M. Genetic causes of vascular malformations. Hum Mol Genet 16 Spec No. 2:R140-9 (2007) doi:10.1093/hmg/ddm211
  Wang QK. Update on the molecular genetics of vascular anomalies. Lymphat Res Biol 3:226-33 (2005) doi:10.1089/lrb.2005.3.226
  Limaye N et al. Somatic mutations in angiopoietin receptor gene TEK cause solitary and multiple sporadic venous malformations. Nat Genet 41:118-24 (2009) doi:10.1038/ng.272
